# PTGS1, prostaglandin-endoperoxide synthase 1 (prostaglandin G/H synthase and cyclooxygenase) (Macaca mulatta)

Lipid-related gene in the LIPID MAPS Proteome Database (LMP014736). Gene ID 698213. UniProt F6S984, F6S954.

Alternate names: prostaglandin-endoperoxide synthase 1 (prostaglandin G/H synthase and cyclooxygenase);
Map Location: chromosome:15
KEGG pathways: Arachidonic acid metabolism; Metabolic pathways; Platelet activation; Serotonergic synapse
GO function: heme binding (IEA); peroxidase activity (IEA); prostaglandin-endoperoxide synthase activity (IEA)
GO process: cyclooxygenase pathway (IEA); inflammatory response (IEA); regulation of blood pressure (IEA); regulation of cell proliferation (IEA); response to oxidative stress (IEA)
GO component: cytoplasm (IEA); photoreceptor outer segment (IEA)
Domains: Epidermal growth factor-like domain; Haem peroxidase, animal; Haem_peroxidase; Prostaglandin G/H synthase 1